cilia- and flagella-associated protein 221
KEGG ortholog K25610
Symbol: CFAP221, PCDP1

Diseases:
- Primary ciliary dyskinesia (H00564)

Functional classification:
- KEGG Orthology (KO) > Brite Hierarchies > Protein families: signaling and cellular processes > Cilium and associated proteins
- Cilium and associated proteins > Motile cilia and associated proteins > Sperm associated proteins

Genes in model organisms:
- Homo sapiens (human): CFAP221
- Mus musculus (house mouse): Cfap221
- Rattus norvegicus (rat): Cfap221
- Danio rerio (zebrafish): cfap221

References:
- Lee L et al. Primary ciliary dyskinesia in mice lacking the novel ciliary protein Pcdp1. Mol Cell Biol 28:949-57 (2008) doi:10.1128/MCB.00354-07
